A KEGG ortholog group

Pathways:
- IL-17 signaling pathway (map04657)
- Relaxin signaling pathway (map04926)
- Parathyroid hormone synthesis, secretion and action (map04928)

Diseases:
- Metaphyseal dysplasias (H00479)
- Spondyloepimetaphyseal dysplasia (H02187)

Functional classification:
- KEGG Orthology (KO) > Brite Hierarchies > Protein families: metabolism > Peptidases and inhibitors
- Peptidases and inhibitors > Metallo peptidases > Family M10

This ortholog is matrix metalloproteinase-13 (collagenase 3).
KEGG ortholog K07994
Symbol: MMP13
EC: 3.4.24.-

Genes in model organisms:
- Homo sapiens (human): MMP13
- Mus musculus (house mouse): Mmp13
- Rattus norvegicus (rat): Mmp13
- Danio rerio (zebrafish): mmp13b

References:
- Freije JM et al. Molecular cloning and expression of collagenase-3, a novel human matrix metalloproteinase produced by breast carcinomas. J Biol Chem 269:16766-73 (1994) PMID:8207000
